Reaction: (-)-borneol + NADP(+) = decanal + NADPH
Not balanced or not checked.
Compounds:
- (-)-borneol (MNXM1371485; metacycM:CPD-1908), C10H18O, charge 0, SMILES CC1(C)[C@H]2CC[C@]1(C)C(O)C2
- NADP(+) (MNXM5; chebi:58349), C21H25N7O17P3, charge -3, SMILES NC(=O)C1=CC=C[N+]([C@@H]2O[C@H](COP(=O)([O-])OP(=O)([O-])OC[C@H]3O[C@@H](N4C=NC5=C4N=CN=C5N)[C@H](OP(=O)([O-])[O-])[C@@H]3O)[C@@H](O)[C@H]2O)=C1
- decanal (MNXM7260; chebi:31457), C10H20O, charge 0, SMILES CCCCCCCCCC=O
- NADPH (MNXM738702; chebi:57783), C21H26N7O17P3, charge -4, SMILES NC(=O)C1=CN([C@@H]2O[C@H](COP(=O)([O-])OP(=O)([O-])OC[C@H]3O[C@@H](N4C=NC5=C4N=CN=C5N)[C@H](OP(=O)([O-])[O-])[C@@H]3O)[C@@H](O)[C@H]2O)C=CC1

The same reaction in each source database:
- ModelSEED: NADP + 3 H+ + (-)-Borneol = NADPH + Decanal

Names: alcohol dehydrogenase [NAD(P)+]; ALCOHOL-DEHYDROGENASE-NADP+-RXN.c.metaexp.CPD-1908_CPD-8490_NADP_NADPH; alcohol dehydrogenase [NAD(P)]; alcohol:NAD(P)+ oxidoreductase; aldehyde reductase (NADPH/NADH); retinal reductase; alcohol dehydrogenase [NAD(P)(+)]
EC numbers: 1.1.1.71 (alcohol dehydrogenase [NAD(P)(+)])
Source identifiers: ModelSEED rxn36026
MetaNetX MNXR181361
